Regulation of lipolysis in adipocytes - Homo sapiens (human)
KEGG pathway hsa04923
Organism: Homo sapiens (human) (Eukaryotes > Animals > Mammals > Primates)
Class: Organismal Systems > Endocrine system

Lipolysis in adipocytes, the hydrolysis of triacylglycerol (TAG) to release fatty acids (FAs) and glycerol for use by other organs as energy substrates, is a unique function of white adipose tissue. Lipolysis is under tight hormonal control. During fasting, catecholamines, by binding to Gs-coupled-adrenergic receptors (-AR), activate adenylate cyclase (AC) to increase cAMP and activate protein kinase A (PKA). PKA phosphorylates target protein such as hormone-sensitive lipase (HSL) and perilipin 1 (PLIN). PLIN phosphorylation is a key event in the sequential activation of TAG hydrolysis involving adipose triglyceride lipase (ATGL), HSL, and monoglyceride lipase (MGL). During the fed state, insulin, through activation of phosphodiesterase-3B (PDE-3B), inhibits catecholamine-induced lipolysis via the degradation of cAMP.

[Interactions and regulation]
- Corticosterone indirectly induces expression of PNPLA2.
- PNPLA2 binds ABHD5.
- CGA/TSHB activates TSHR.
- TSHR activates GNAS.
- GNAS activates ADCY1 group (ADCY1, ADCY2, ADCY3, ADCY5, ADCY6, ADCY7, ADCY8, ADCY9, ADCY4).
- ADCY1 group activates 3',5'-Cyclic AMP.
- 3',5'-Cyclic AMP activates PRKACA/PRKACB/PRKACG.
- PRKACA/PRKACB/PRKACG activates PLIN1 and LIPE by phosphorylation.
- L-Adrenaline activates ADRB1/ADRB2/ADRB3.
- ADRB1/ADRB2/ADRB3 activates GNAS.
- L-Noradrenaline activates ADRB1/ADRB2/ADRB3.
- CIDEC binds PLIN1.
- FABP4 binds Fatty acid.
- NPPA activates NPR1.
- NPR1 activates 3',5'-Cyclic GMP.
- 3',5'-Cyclic GMP activates PRKG1/PRKG2.
- PRKG1/PRKG2 activates PLIN1 and LIPE by phosphorylation.
- INS activates INSR.
- INSR activates IRS1/IRS4/IRS2.
- INSR indirectly activates PLAAT3/PLAAT2.
- INSR indirectly represses expression of PNPLA2.
- PLAAT3/PLAAT2 activates Arachidonate.
- IRS1/IRS4/IRS2 activates PIK3CA group (PIK3CA, PIK3CB, PIK3CD, PIK3R1, PIK3R2, PIK3R3, P3R3URF-PIK3R3).
- PIK3CA group indirectly activates AKT3/AKT1/AKT2.
- AKT3/AKT1/AKT2 activates PDE3B.
- G0S2 inhibits PNPLA2.
- Adenosine activates ADORA1.
- ADORA1 activates GNAI1/GNAI2/GNAI3.
- GNAI1/GNAI2/GNAI3 inhibits ADCY1 group.
- Prostaglandin E2 activates PTGER3.
- PTGER3 activates GNAI1/GNAI2/GNAI3.
- NPY activates NPY1R.
- NPY1R activates GNAI1/GNAI2/GNAI3.

[Genes]
- AKT3 (10000): AKT serine/threonine kinase 3 [K04456; EC 2.7.11.1]
- AQP7B (100509620): aquaporin 7B [K08771]
- ADCY1 (107): adenylate cyclase 1 [K08041; EC 4.6.1.1]
- ADCY2 (108): adenylate cyclase 2 [K08042; EC 4.6.1.1]
- CGA (1081): glycoprotein hormones, alpha polypeptide [K08522]
- ADCY3 (109): adenylate cyclase 3 [K08043; EC 4.6.1.1]
- P3R3URF-PIK3R3 (110117499): P3R3URF-PIK3R3 readthrough [K02649]
- ADCY5 (111): adenylate cyclase 5 [K08045; EC 4.6.1.1]
- PLAAT3 (11145): phospholipase A and acyltransferase 3 [K16817; EC 3.1.1.32, 3.1.1.4]
- ADCY6 (112): adenylate cyclase 6 [K08046; EC 4.6.1.1]
- ADCY7 (113): adenylate cyclase 7 [K08047; EC 4.6.1.1]
- MGLL (11343): monoglyceride lipase [K01054; EC 3.1.1.23]
- ADCY8 (114): adenylate cyclase 8 [K08048; EC 4.6.1.1]
- ADCY9 (115): adenylate cyclase 9 [K08049; EC 4.6.1.1]
- ADORA1 (134): adenosine A1 receptor [K04265]
- ADRB1 (153): adrenoceptor beta 1 [K04141]
- ADRB2 (154): adrenoceptor beta 2 [K04142]
- ADRB3 (155): adrenoceptor beta 3 [K04143]
- ADCY4 (196883): adenylate cyclase 4 [K08044; EC 4.6.1.1]
- AKT1 (207): AKT serine/threonine kinase 1 [K04456; EC 2.7.11.1]
- AKT2 (208): AKT serine/threonine kinase 2 [K04456; EC 2.7.11.1]
- FABP4 (2167): fatty acid binding protein 4 [K08753]
- GNAI1 (2770): G protein subunit alpha i1 [K04630]
- GNAI2 (2771): G protein subunit alpha i2 [K04630]
- GNAI3 (2773): G protein subunit alpha i3 [K04630]
- GNAS (2778): GNAS complex locus [K04632]
- INS (3630): insulin [K04526]
- AQP7 (364): aquaporin 7 [K08771]
- INSR (3643): insulin receptor [K04527; EC 2.7.10.1]
- IRS1 (3667): insulin receptor substrate 1 [K16172]
- LIPE (3991): lipase E, hormone sensitive type [K07188; EC 3.1.1.79]
- NPY (4852): neuropeptide Y [K05232]
- NPPA (4878): natriuretic peptide A [K12334]
- NPR1 (4881): natriuretic peptide receptor 1 [K12323; EC 4.6.1.2]
- NPY1R (4886): neuropeptide Y receptor Y1 [K04204]
- G0S2 (50486): G0/G1 switch 2
- ABHD5 (51099): abhydrolase domain containing 5, lysophosphatidic acid acyltransferase [K13699; EC 2.3.1.51]
- PDE3B (5140): phosphodiesterase 3B [K13296; EC 3.1.4.17]
- PIK3CA (5290): phosphatidylinositol-4,5-bisphosphate 3-kinase catalytic subunit alpha [K00922; EC 2.7.1.153]
- PIK3CB (5291): phosphatidylinositol-4,5-bisphosphate 3-kinase catalytic subunit beta [K00922; EC 2.7.1.153]
- PIK3CD (5293): phosphatidylinositol-4,5-bisphosphate 3-kinase catalytic subunit delta [K00922; EC 2.7.1.153]
- PIK3R1 (5295): phosphoinositide-3-kinase regulatory subunit 1 [K02649]
- PIK3R2 (5296): phosphoinositide-3-kinase regulatory subunit 2 [K02649]
- PLIN1 (5346): perilipin 1 [K08768]
- PLAAT2 (54979): phospholipase A and acyltransferase 2 [K16817; EC 3.1.1.32, 3.1.1.4]
- PRKACA (5566): protein kinase cAMP-activated catalytic subunit alpha [K04345; EC 2.7.11.11]
- PRKACB (5567): protein kinase cAMP-activated catalytic subunit beta [K04345; EC 2.7.11.11]
- PRKACG (5568): protein kinase cAMP-activated catalytic subunit gamma [K04345; EC 2.7.11.11]
- PRKG1 (5592): protein kinase cGMP-dependent 1 [K07376; EC 2.7.11.12]
- PRKG2 (5593): protein kinase cGMP-dependent 2 [K07376, K19477; EC 2.7.11.12, 2.7.11.12]
- PNPLA2 (57104): patatin like domain 2, triacylglycerol lipase [K16816; EC 3.1.1.3]
- PTGER3 (5733): prostaglandin E receptor 3 [K04260]
- PTGS1 (5742): prostaglandin-endoperoxide synthase 1 [K00509; EC 1.14.99.1]
- PTGS2 (5743): prostaglandin-endoperoxide synthase 2 [K11987; EC 1.14.99.1]
- CIDEC (63924): cell death inducing DFFA like effector c [K25878]
- TSHB (7252): thyroid stimulating hormone subunit beta [K05251]
- TSHR (7253): thyroid stimulating hormone receptor [K04249]
- IRS4 (8471): insulin receptor substrate 4 [K17446]
- PIK3R3 (8503): phosphoinositide-3-kinase regulatory subunit 3 [K02649]
- IRS2 (8660): insulin receptor substrate 2 [K07187]

[Compounds on the reference map, across all species]
AMP; Glycerol; Fatty acid; Diacylglycerol; Adenosine; Arachidonate; Triacylglycerol; L-Noradrenaline; 3',5'-Cyclic AMP; Prostaglandin E2; L-Adrenaline; 3',5'-Cyclic GMP; 1-Acylglycerol; Corticosterone

[Network elements]
- INS-AKT signaling pathway (N01708): INS -> INSR -> IRS -> PI3K

[Drugs]
- Bucladesine sodium (JAN); Talibegron hydrochloride (USAN); Bucladesine (INN); Nisotirostide (USAN)

[Related pathways]
- Glycerolipid metabolism; Arachidonic acid metabolism; cGMP-PKG signaling pathway; cAMP signaling pathway; Insulin signaling pathway

[References]
- Ahmadian M et al. Lipolysis in adipocytes. Int J Biochem Cell Biol 42:555-9 (2010) doi:10.1016/j.biocel.2009.12.009
- Ahmadian M et al. The skinny on fat: lipolysis and fatty acid utilization in adipocytes. Trends Endocrinol Metab 20:424-8 (2009) doi:10.1016/j.tem.2009.06.002
- Wang S et al. Lipolysis and the integrated physiology of lipid energy metabolism. Mol Genet Metab 95:117-26 (2008) doi:10.1016/j.ymgme.2008.06.012
- Lafontan M. Historical perspectives in fat cell biology: the fat cell as a model for the investigation of hormonal and metabolic pathways. Am J Physiol Cell Physiol 302:C327-59 (2012) doi:10.1152/ajpcell.00168.2011
- Fruhbeck G et al. Regulation of adipocyte lipolysis. Nutr Res Rev 27:63-93 (2014) doi:10.1017/S095442241400002X
- Proenca AR et al. New concepts in white adipose tissue physiology. Braz J Med Biol Res 47:192-205 (2014) doi:10.1590/1414-431X20132911
- Duncan RE et al. Regulation of lipolysis in adipocytes. Annu Rev Nutr 27:79-101 (2007) doi:10.1146/annurev.nutr.27.061406.093734
- Lafontan M. Advances in adipose tissue metabolism. Int J Obes (Lond) 32 Suppl 7:S39-51 (2008) doi:10.1038/ijo.2008.237
- Jaworski K et al. Regulation of triglyceride metabolism. IV. Hormonal regulation of lipolysis in adipose tissue. Am J Physiol Gastrointest Liver Physiol 293:G1-4 (2007) doi:10.1152/ajpgi.00554.2006
- Thompson D et al. Physical activity and exercise in the regulation of human adipose tissue physiology. Physiol Rev 92:157-91 (2012) doi:10.1152/physrev.00012.2011
- Lafontan M and Langin D. Lipolysis and lipid mobilization in human adipose tissue. Prog Lipid Res 48:275-97 (2009) doi:10.1016/j.plipres.2009.05.001
- Arner P and Langin D. Lipolysis in lipid turnover, cancer cachexia, and obesity-induced insulin resistance. Trends Endocrinol Metab 25:255-62 (2014) doi:10.1016/j.tem.2014.03.002
- Brasaemle DL. Thematic review series: adipocyte biology. The perilipin family of structural lipid droplet proteins: stabilization of lipid droplets and control of lipolysis. J Lipid Res 48:2547-59 (2007) doi:10.1194/jlr.R700014-JLR200
- Lampidonis AD et al. The resurgence of Hormone-Sensitive Lipase (HSL) in mammalian lipolysis. Gene 477:1-11 (2011) doi:10.1016/j.gene.2011.01.007
- Bickel PE et al. PAT proteins, an ancient family of lipid droplet proteins that regulate cellular lipid stores. Biochim Biophys Acta 1791:419-40 (2009) doi:10.1016/j.bbalip.2009.04.002
- Grahn THM et al. Fat-specific protein 27 (FSP27) interacts with adipose triglyceride lipase (ATGL) to regulate lipolysis and insulin sensitivity in human adipocytes. J Biol Chem 289:12029-12039 (2014) doi:10.1074/jbc.M113.539890
